Terminal-Olefins (cpd28249) in ModelSEED biochemistry

formula C2H3R, charge 0; SMILES *C=C

Synonyms: a 1-alkene; a terminal olefin; an alpha alkene; an alpha olefin

MetaCyc 1-Alkenes, Terminal-Olefins

Formed in:
- H2O2 + H+ + Long-Chain-Fatty-Acids <=> 2 H2O + CO2 + Terminal-Olefins (rxn23497)
- Malonyl-CoA + Long-Chain-Acyl-ACPs <=> CoA + 2 CO2 + ACP + Terminal-Olefins (rxn23514, EC 2.3.1.-)
- H+ + Malonyl-CoA + Acyl-[acyl-carrier protein] + Donor-H2 <=> CoA + 2 CO2 + ACP + Acceptor + Terminal-Olefins (rxn47451)